2,4,6-trichlorophenol degradation (MetaCyc pathway; reactions matched in BKMS-react)

- maleylacetate reductase (EC 1.3.1.32): 3-oxoadipate + NADP+ = 2-maleylacetate + NADPH + H+
   note: NAD+ (see R02988); natural substrates
   ids: KEGG R02989; MetaCyc MALEYLACETATE-REDUCTASE-RXN; BRENDA BR36814
- maleylacetate reductase (EC 1.3.1.32): 3-oxoadipate + NAD+ = 2-maleylacetate + NADH + H+
   note: NADP+ (see R02989); natural substrates
   ids: KEGG R02988; MetaCyc MALEYLACETATE-REDUCTASE-RXN_WOP; BRENDA BR36814_WOP
- 2,4,6-trichlorophenol monooxygenase (EC 1.14.14.173): 2,4,6-trichlorophenol + FADH2 + O2 = 2,6-dichloro-1,4-benzoquinone + Cl- + FAD + H2O
   note: chlorophenol 4-monooxygenase; natural substrates
   ids: KEGG R05449; MetaCyc RXN-20721; BRENDA BR53070
- 2,4,6-trichlorophenol monooxygenase (EC 1.14.14.173): 2,6-dichlorohydroquinone + FADH2 + O2 = 2-chloro-6-hydroxy-1,4-benzoquinone + Cl- + FAD + H2O
   note: natural substrates
   ids: MetaCyc RXN-20723; BRENDA BR53071
- no enzyme assigned: 2,6-dichlorohydroquinone + FAD + H+ = 2,6-dichlorobenzoquinone + FADH2
   note: natural substrates
   ids: MetaCyc RXN-20722
- no enzyme assigned;  (EC 1.13.11); hydroxyquinol 1,2-dioxygenase (EC 1.13.11.37): 6-chlorohydroxyquinol + O2 = 2-chloromaleylacetate
   note: natural substrates
   ids: KEGG R05153; MetaCyc RXN-10075; BRENDA BS288891
- maleylacetate reductase (EC 1.3.1.32): 5-chloro-3-oxoadipate + NADP+ = 2-chloromaleylacetate + NADPH + H+
   note: natural substrates
   ids: MetaCyc CHLOROMALERED-RXN
- maleylacetate reductase (EC 1.3.1.32): 5-chloro-3-oxoadipate + NAD+ = 2-chloromaleylacetate + NADH + H+
   note: natural substrates
   ids: MetaCyc CHLOROMALERED-RXN_WOP
- no enzyme assigned: 5-chloro-3-oxoadipate = 2-maleylacetate + chloride + H+
   note: natural substrates
   ids: MetaCyc RXN-18362
- no enzyme assigned: 2-chlorobenzene-1,4,6-triol + FAD + H+ = 2-chloro-6-hydroxy-1,4-benzoquinone + FADH2
   note: natural substrates
   ids: MetaCyc RXN-20724
Gene names in square brackets are Swiss-Prot proteins with that EC number.